paired box protein 8
KEGG ortholog K09293
Symbol: PAX8

Pathways
- map04900 (map04900)
- Thyroid hormone synthesis (map04918)
- Pathways in cancer (map05200)
- Transcriptional misregulation in cancer (map05202)
- Thyroid cancer (map05216)

Diseases
- Thyroid cancer (H00032)
- Congenital nongoitrous hypothyroidism (CHNG) (H00250)

Functional classification
- KEGG Orthology (KO) > Brite Hierarchies > Protein families: genetic information processing > Transcription factors
- Transcription factors > Eukaryotic type > Helix-turn-helix > Homeo domain Paired-related

Genes in model organisms
- Homo sapiens (human): PAX8
- Mus musculus (house mouse): Pax8
- Rattus norvegicus (rat): Pax8
- Danio rerio (zebrafish): pax8

References
- Carroll TJ and Vize PD. Synergism between Pax-8 and lim-1 in embryonic kidney development. Dev Biol 214:46-59 (1999) doi:10.1006/dbio.1999.9414
- Eberhardt NL et al. The role of the PAX8/PPARgamma fusion oncogene in the pathogenesis of follicular thyroid cancer. Mol Cell Endocrinol 321:50-6 (2010) doi:10.1016/j.mce.2009.10.013
